MNXR206988: reaction in the MetaNetX namespace

Reaction: Telmisartan Glucuronide (MNXM1560774) [side 1] + H(+) (MNXM1) [side 1] + ADP (MNXM40333) [side 1] + phosphate (MNXM9) [side 1] = Telmisartan Glucuronide (MNXM1560774) [side 2] + ATP (MNXM3) [side 1] + H2O (WATER) [side 1]
Mass and charge balanced. Transport between compartments.
Compounds:
- Telmisartan Glucuronide (MNXM1560774; vmhM:tlms_glc), C39H37N4O8, charge -1, SMILES CCCC1=NC2=C(C=C(C3=NC4=CC=CC=C4N3C)C=C2C)N1CC1=CC=C(C2=CC=CC=C2C(=O)O[C@H]2OC(C(=O)[O-])[C@H](O)[C@@H](O)[C@@H]2O)C=C1
- H(+) (MNXM1; mnx:PROTON), H, charge 1, SMILES [H+]
- ADP (MNXM40333; chebi:456216), C10H12N5O10P2, charge -3, SMILES NC1=NC=NC2=C1N=CN2[C@@H]1O[C@H](COP(=O)([O-])OP(=O)([O-])[O-])[C@@H](O)[C@H]1O
- phosphate (MNXM9; chebi:43474), HO4P, charge -2, SMILES [H]OP(=O)([O-])[O-]
- ATP (MNXM3; chebi:30616), C10H12N5O13P3, charge -4, SMILES NC1=NC=NC2=C1N=CN2[C@@H]1O[C@H](COP(=O)([O-])OP(=O)([O-])OP(=O)([O-])[O-])[C@@H](O)[C@H]1O
- H2O (WATER; mnx:WATER), H2O, charge 0, SMILES [H]O[H]

The same reaction in each source database:
- VMH TLMS_GLCabc: Water [cytosol] + ATP [cytosol] + Telmisartan Glucuronide [extracellular] => h [cytosol] + ADP [cytosol] + hydrogenphosphate [cytosol] + Telmisartan Glucuronide [cytosol]
